The Stereocilin, STRC, Protein (STRC) Family (TC 8.A.186)
=========================================================

Transporter Classification Database family. Class 8: Accessory Factors Involved in Transport; subclass 8.A: Auxiliary transport proteins. 3 transport systems.

8.A.186.1.1  Stereocilin, STRC, of 1775 aas and one N-termnal TMS. STRC is essential to the formation of horizontal top connectors between outer hair cell stereocilia. It is an auditory receptor for cell stereocilium organization, is involved in cell to matrix adhesion as well as detection of mechanical stimuli for sensory perception of sound. AQP1 and STRC, and potentially TMEM255B, are serous (cystic) neoplasm (SCN) markers (Watase et al. 2021). Moderate sensorineural hearing loss is typical for DFNB16 caused by various types of mutations affecting the STRC gene(Čada et al. 2019).
Example: STRC of Homo sapiens
Protein: STRC (Q7RTU9) - Stereocilin - Homo sapiens (Human) - Cell surface

8.A.186.1.2  Stereocilin of 1789 aas and 1 N-terminal TMS.
Example: STRC of Chiloscyllium plagiosum (whitespotted bambooshark)
Protein: XP_043532988.1 - stereocilin - Chiloscyllium plagiosum

8.A.186.1.3  Strc1 of 2080 aas and 1 N-terminal TMS.
Example: STRC of Kryptolebias marmoratus (mangrove rivulus)
Protein: XP_017296813.2 - uncharacterized protein strc1 - Kryptolebias marmoratus